Organism: Acidovorax sp. (strain JS42)

Sub-pathway: 3-deoxy-D-manno-octulosonate from D-ribulose 5-phosphate
Step 2 of 3: 2-dehydro-3-deoxyphosphooctonate aldolase, gene kdsA (Ajs_0999), UniProt A1W4R2, EC 2.5.1.55
  D-arabinose 5-phosphate + phosphoenolpyruvate + H2O = 3-deoxy-alpha-D-manno-2-octulosonate-8-phosphate + phosphate [RHEA:14053]
  Location: Cytoplasm
  Evidence for the pathway: by sequence model

Pathway: 3-deoxy-D-manno-octulosonate biosynthesis (carbohydrate biosynthesis) in Acidovorax sp. (strain JS42).
